Chinese Herbal Formula Ruyan Neixiao Cream Inhibits Angiogenesis of Precancerous Breast Lesions via Regulation of Ras/Raf/MEK/ERK Signaling Pathway
The Chinese Herbal Formula Ruyan Neixiao Cream Inhibits Angiogenesis of Precancerous Breast Lesions via Regulation of Ras/Raf/MEK/ERK Signaling Pathway. Shujun Lin, et al. Integr Cancer Ther. 2022;21:15347354211069397. PMC8811422, F19

Mechanism of inhibitory Ras/Raf/MEK/ERK signaling pathway related proteins in MCF-10AT cells treated with RUc.

Possible Homo sapiens genes, matched automatically to the figure's text: HRAS, RECK, TIMP3
